Automatic matches of the figure's words to Homo sapiens gene names (unchecked): IFNAR1, IFNAR2, STAT1, STAT2, IRF3, CGAS, BRCA2
Automatic matches of the figure's words to Mus musculus gene names (unchecked): Ifnar1, Ifnar2, Stat1, Stat2, Irf3, Cgas, Brca2

Caption: Model of innate immune response activation in BRCA2-deficient cells. Intrinsic replication stress and unrepaired DSBs cause genomic instability leading to release of DNA into the cytosol. Cytosolic DNA assembles into micronuclei, where it binds to and activates cyclic GMP-AMP synthase (cGAS), a cytosolic DNA sensor. cGAS catalyzes the synthesis of cyclic GMP-AMP (cGAMP), which binds to and activates STING (stimulator of interferon genes). STING promotes TBK1-dependent phosphorylation of interferon response factor 3 (IRF3), which translocates into the nucleus as a homodimer to induce transcription of type I interferon. Secreted interferon binds to transmembrane receptors and elicits autocrine and paracrine signaling, both mediated by the JAK-STAT pathway. Janus kinases (JAKs) phosphorylate signal transducer and activator of transcription 1 (STAT1) and 2 (STAT2), which enter the nucleus as a heterodimer to initiate transcription of interferon-stimulated genes (ISGs). ER, endoplasmic reticulum
Paper: BRCA2 abrogation triggers innate immune responses potentiated by treatment with PARP inhibitors. Timo Reisländer, et al. Nat Commun. 2019;10:3143. PMC6637138, F7
Pathway figure: Innate immune response activation in BRCA2-deficient cells
